Pathway figure: Challenges of driving CD30-directed CAR-T cells to the clinic
Paper: Challenges of driving CD30-directed CAR-T cells to the clinic. Natalie S. Grover, et al. BMC Cancer. 2019;19:203. PMC6404322, F1
Candidate Homo sapiens genes, from OCR of the figure and alias matching: CCL17, CCR4, CCL22

Caption: a. Lymphodepleting chemotherapy reduces the number of suppressive cells, such as regulatory T cells and type 2 helper cells, which can disturb the tumor microenvironment. It also stimulates production of cytokines, such as IL-7 and IL-15, which can promote expansion of CAR-T cells. b. Hodgkin Reed-Sternberg cells produce thymus and activation-regulated chemokine/CC chemokine ligand 17 (TARC/CCL17) and macrophage-derived chemokine (MDC/CCL22), which attract type 2 helper cells and regulatory T cells that express CCR4. CAR-T cells that are engineered to express CCR4 may have improved trafficking to the tumor site. c. Anti-CD30 CAR-T cells have been found to express PD-1, which suggests that they may be susceptible to the PD-1/PD-L1 pathway that leads to immune inhibition. In addition, Hodgkin Reed-Sternberg cells also express PD-L1, which may have an inhibitory effect on CAR-T cells expressing PD-1. Checkpoint inhibitors can interrupt the PD-1/PD-L1 pathway and lead to improved expansion and persistence of CAR-T cells. Growth factors, such as colony-stimulating factor 1 (CSF1) stimulate tumor associated macrophages (TAM) to be anti-inflammatory and promote tumor development. Combinations with CSF1 receptor (CSF1R) inhibitors could help interrupt the inhibitory tumor microenvironment and improve CAR-T cell efficacy
